L-histidine biosynthesis in Rhodopseudomonas palustris (strain ATCC BAA-98 / CGA009)

Class: Amino-acid biosynthesis

Sub-pathway: L-histidine from 5-phospho-alpha-D-ribose 1-diphosphate
Step 1 of 9: ATP phosphoribosyltransferase, gene hisG (RPA1149), UniProt P60806, EC 2.4.2.17
  1-(5-phospho-beta-D-ribosyl)-ATP + diphosphate = 5-phospho-alpha-D-ribose 1-diphosphate + ATP [RHEA:18473]
  Cofactors: Mg(2+)
  Regulation: Feedback inhibited by histidine.
  Location: Cytoplasm
  Evidence for the pathway: by sequence model
Step 2 of 9: Phosphoribosyl-ATP pyrophosphatase 1, gene hisE1 (RPA0314), UniProt P60538, EC 3.6.1.31
  1-(5-phospho-beta-D-ribosyl)-ATP + H2O = 1-(5-phospho-beta-D-ribosyl)-5'-AMP + diphosphate + H(+) [RHEA:22828]
  Location: Cytoplasm
Step 2 of 9: Phosphoribosyl-ATP pyrophosphatase 2, gene hisE2 (RPA4705), UniProt P60539, EC 3.6.1.31
  1-(5-phospho-beta-D-ribosyl)-ATP + H2O = 1-(5-phospho-beta-D-ribosyl)-5'-AMP + diphosphate + H(+) [RHEA:22828]
  Location: Cytoplasm
Step 3 of 9: Phosphoribosyl-AMP cyclohydrolase, gene hisI (RPA3390), UniProt P60544, EC 3.5.4.19
  1-(5-phospho-beta-D-ribosyl)-5'-AMP + H2O = 1-(5-phospho-beta-D-ribosyl)-5-[(5-phospho-beta-D-ribosylamino)methylideneamino]imidazole-4-carboxamide [RHEA:20049]
  Cofactors: Mg(2+), Zn(2+)
  Location: Cytoplasm
  Evidence for the pathway: by sequence model
Step 4 of 9: 1-(5-phosphoribosyl)-5-[(5-phosphoribosylamino)methylideneamino] imidazole-4-carboxamide isomerase, gene hisA (RPA0312), UniProt P60582, EC 5.3.1.16
  1-(5-phospho-beta-D-ribosyl)-5-[(5-phospho-beta-D-ribosylamino)methylideneamino]imidazole-4-carboxamide = 5-[(5-phospho-1-deoxy-D-ribulos-1-ylimino)methylamino]-1-(5-phospho-beta-D-ribosyl)imidazole-4-carboxamide [RHEA:15469]
  Location: Cytoplasm
  Evidence for the pathway: by sequence model
Step 5 of 9: Imidazole glycerol phosphate synthase subunit HisF, gene hisF (RPA0313), UniProt P60667, EC 4.3.2.10
  5-[(5-phospho-1-deoxy-D-ribulos-1-ylimino)methylamino]-1-(5-phospho-beta-D-ribosyl)imidazole-4-carboxamide + L-glutamine = D-erythro-1-(imidazol-4-yl)glycerol 3-phosphate + 5-amino-1-(5-phospho-beta-D-ribosyl)imidazole-4-carboxamide + L-glutamate + H(+) [RHEA:24793]
  Location: Cytoplasm
  Function: IGPS catalyzes the conversion of PRFAR and glutamine to IGP, AICAR and glutamate. The HisF subunit catalyzes the cyclization activity that produces IGP and AICAR from PRFAR using the ammonia provided by the HisH subunit.
  Evidence for the pathway: by sequence model
Step 5 of 9: Imidazole glycerol phosphate synthase subunit HisH, gene hisH (RPA0311), UniProt P60601, EC 4.3.2.10, 3.5.1.2
  5-[(5-phospho-1-deoxy-D-ribulos-1-ylimino)methylamino]-1-(5-phospho-beta-D-ribosyl)imidazole-4-carboxamide + L-glutamine = D-erythro-1-(imidazol-4-yl)glycerol 3-phosphate + 5-amino-1-(5-phospho-beta-D-ribosyl)imidazole-4-carboxamide + L-glutamate + H(+) [RHEA:24793]
  L-glutamine + H2O = L-glutamate + NH4(+) [RHEA:15889]
  Location: Cytoplasm
  Function: IGPS catalyzes the conversion of PRFAR and glutamine to IGP, AICAR and glutamate. The HisH subunit catalyzes the hydrolysis of glutamine to glutamate and ammonia as part of the synthesis of IGP and AICAR. The resulting ammonia molecule is channeled to the active site of HisF.
  Evidence for the pathway: by sequence model
Step 6 of 9: Imidazoleglycerol-phosphate dehydratase, gene hisB (RPA0309), UniProt P60887, EC 4.2.1.19
  D-erythro-1-(imidazol-4-yl)glycerol 3-phosphate = 3-(imidazol-4-yl)-2-oxopropyl phosphate + H2O [RHEA:11040]
  Location: Cytoplasm
  Evidence for the pathway: by sequence model
Step 7 of 9: Histidinol-phosphate aminotransferase, gene hisC (RPA4439), UniProt P61002, EC 2.6.1.9
  L-histidinol phosphate + 2-oxoglutarate = 3-(imidazol-4-yl)-2-oxopropyl phosphate + L-glutamate [RHEA:23744]
  Cofactors: pyridoxal 5'-phosphate
  Evidence for the pathway: by sequence model
Step 9 of 9: Histidinol dehydrogenase, gene hisD (RPA4531), UniProt P60861, EC 1.1.1.23
  L-histidinol + 2 NAD(+) + H2O = L-histidine + 2 NADH + 3 H(+) [RHEA:20641]
  Cofactors: Zn(2+)
  Function: Catalyzes the sequential NAD-dependent oxidations of L-histidinol to L-histidinaldehyde and then to L-histidine.
  Evidence for the pathway: by sequence model
